Reaction: L-asparagine (MNXM1107821) [side 1] + L-proline (MNXM114) [side 2] + Na(+) (MNXM27) [side 2] = L-asparagine (MNXM1107821) [side 2] + L-proline (MNXM114) [side 1] + Na(+) (MNXM27) [side 1]
Mass and charge balanced. Transport between compartments.
Compounds:
- L-asparagine (MNXM1107821; chebi:58048), C4H8N2O3, charge 0, SMILES NC(=O)C[C@H]([NH3+])C(=O)[O-]
- L-proline (MNXM114; chebi:60039), C5H9NO2, charge 0, SMILES O=C([O-])[C@@H]1CCC[NH2+]1
- Na(+) (MNXM27; chebi:29101), Na, charge 1, SMILES [Na+]

The same reaction in each source database:
- BiGG: Sodium [cytosol] + L-Proline [cytosol] + L-Asparagine [extracellular] = L-Asparagine [cytosol] + Sodium [extracellular] + L-Proline [extracellular]
- VMH: Sodium [extracellular] + L-asparagine [cytosol] + L-proline [extracellular] => Sodium [cytosol] + L-asparagine [extracellular] + L-proline [cytosol]

Names: Y+LAT2 Utilized transport

Source identifiers: BiGG r1832, VMH r1832
MetaNetX MNXR105754
